# patB

Organism: Bacillus subtilis 168
Source: DBTBS 4.1

Genes
Genes Synonyms Direction Genome position Function COG ID
patB
+ 3228778..3229941 COG1168E

Operon evidence: Genome analysis
Reference: Oudega B, et al. (1997), Genbank Z93933

Promoters

No Data

Terminator

Terminator sequence Absolute position Position from stop codon Free energy [kcal/mol] Downstream of
GTAAACGCCTTTACGTCTTCATTTGTAAAGGCGTTCTTAATAAAGGAA
     >>>>>>>>>>        <<<<<<<<<<
3229955..3229982
14..41
-15.1
patB
